Reaction: 1,2-Diacyl-sn-glycerol(16:1(9Z)/14:0) (MNXM1091519) + Phosphatidylcholine(18:0/16:1(9Z)) (MNXM1093750) = 1-18:0-2-lysophosphatidylcholine (MNXM1091651) + Triacylglycerol (16:1(9Z)/14:0/16:1(9Z)) (MNXM1094187)
Not balanced or not checked.
Compounds:
- 1,2-Diacyl-sn-glycerol(16:1(9Z)/14:0) (MNXM1091519; biggM:12dgr1619Z140)
- Phosphatidylcholine(18:0/16:1(9Z)) (MNXM1093750; biggM:pc1801619Z)
- 1-18:0-2-lysophosphatidylcholine (MNXM1091651; biggM:1agpc180)
- Triacylglycerol (16:1(9Z)/14:0/16:1(9Z)) (MNXM1094187; biggM:tag1619Z1401619Z)

The same reaction in each source database:
- BiGG: 1-18:0-2-lysophosphatidylcholine + Triacylglycerol (16:1(9Z)/14:0/16:1(9Z)) = 1,2-Diacyl-sn-glycerol(16:1(9Z)/14:0) + Phosphatidylcholine(18:0/16:1(9Z))

Names: Phospholipid: diacylglycerol acyltransferase (16:1(9Z)/14:0/16:1(9Z))

Source identifiers: BiGG PLDAGAT_HDE_MYRS_HDE_PC_4_c
MetaNetX MNXR161423
